GTF2H1
Type: protein
Organism: Homo sapiens
Identifier: P32780
Protein name: General transcription factor IIH subunit 1

Targets:
GTF2H1 is a component of TFIIH (complex). PMID 30860024
GTF2H1 destabilizes E2F1 by phosphorylation at Thr433, Ser403. PMID 10428966